Immunosuppressive function of sirolimus (SRL) and everolimus (EVR)
Trends in Precision Medicine and Pharmacogenetics as an Adjuvant in Establishing a Correct Immunosuppressive Therapy for Kidney Transplant: An Up-to-Date Historical Overview. Riccardo Belardi, et al. Int J Mol Sci. 2025 Mar;26(5). PMC11900248, F2

Immunosuppressive function of sirolimus (SRL) and everolimus (EVR). Both drugs inhibited the IL-2-mediated signaling pathway, by modulating the activity of mTORC1, blocking the activation of both T- and B-cells. mTORC1: mammalian target of rapamycin complex 1; IL-2, interleukin-2. Created with BioRender.com (accessed on 7 January 2025)

Text mining of the figure suggests these Homo sapiens genes: IL2, JAK1, JAK2, JAK3, TYK2, PIK3CA, PIK3CB, PIK3CD, PIK3CG, PIK3R3, PIK3R4, PIK3R5, PIK3R6, PIK3R1, PIK3R2, IL2RA, IL2RB, IL2RG, PTEN, AKT1, AKT2, AKT3, MTOR, RPTOR
